Organism: Escherichia coli K-12
EC: 2.1.2.1
Copies in the complex: 2

Function
Involved in catalytic activity. Interconversion of serine and glycine.

Reactions catalysed
L-Serine + a tetrahydrofolate => Glycine + Water +  5,10-Methenyltetrahydrofolic acid

Enzyme or complex: glycine hydroxymethyltransferase (Serine hydroxymethyltransferase, glyA, UniProt P0A825)